ANAC034 regulon
Arabidopsis thaliana, ATRM (Arabidopsis Transcriptional Regulatory Map)

Regulator gene: AT2G02450, NB-ARC domain-containing disease resistance protein

Repressed targets (1):
- CO (AT5G15840), B-box type zinc finger protein with CCT domain-containing protein: PMID 17653269
